One subsystem of papla-GEM, a genome-scale metabolic model of Papiliotrema laurentii: 2 reactions and 1 gene.

1. glutamate 5-kinase, EC 2.7.2.11
   ATP + L-glutamate => ADP + L-gamma-glutamyl phosphate  (cytoplasm)

2. glutamate-5-semialdehyde dehydrogenase, EC 1.2.1.41
   H+ + L-gamma-glutamyl phosphate + NADPH => L-glutamic 5-semialdehyde + NADP(+) + phosphate  (cytoplasm)
   Genes: PAPLA_04838
   Rhea 19541; KEGG R03313; MetaNetX MNXR99896

Subsystem: Carbapenem biosynthesis